Organism: Homo sapiens

Regulation collected from pathway and interaction resources:
1. FOXP3 (Forkhead box protein P3) regulates transcription of [this gene product] [HTRIdb; PMID 20554955]

Intercellular roles and location: intracellular

Target: FAM133B
Identifier: Q5BKY9
Protein name: Protein FAM133B